Virulence operon involved in DNA transcription

Corresponding Rv# with Functional Role

Rv0666 = FIG108202: hypothetical protein
Rv0667 = DNA-directed RNA polymerase beta subunit (EC 2.7.7.6)
Rv0668 = DNA-directed RNA polymerase beta' subunit (EC 2.7.7.6)

These are the curators' notes on the SEED subsystem Mycobacterium virulence operon involved in DNA transcription.